Organism: Rattus norvegicus
Source: miRTarBase
Content: experimentally tested microRNA to target interactions; genes are those of the organism named

Repressed targets with strong evidence (1):
- Cyp2a3 (cytochrome P450, family 2, subfamily a, polypeptide 3): Luciferase reporter assay, Western blot (site UCUACUAUGCUGUCAAUAGGAAUAAUA); PMID 18780894

microRNA: rno-miR-126a-3p
